TGFB signaling pathway
MicroRNA Mediating Networks in Granulosa Cells Associated with Ovarian Follicular Development. Baoyun Zhang, et al. Biomed Res Int. 2017;2017:4585213. PMC5337806, F5

TGF-β signaling pathway. This map of TGF-β signaling pathway was based on KEGG where the red boxes represent target genes regulated by significantly differentially expressed miRNAs through predicting results.

Possible Homo sapiens genes, matched automatically to the figure's text: BAMBI, SMAD5, SMAD1, SMAD4, IFNG, TNF, SMAD6, SMAD7, RBX1, CUL1, SMURF2, SMURF1, SKP1, TGFBR1, E2F4, SMAD2, SMAD3, SP1, DAXX, RHOA
Possible Mus musculus genes, matched automatically to the figure's text: Bambi, Smad5, Smad1, Smad4, ras, Ifng, Tnf, Smad6, Smad7, Rbx1, Cul1, Smurf2, Smurf1, Skp1, Tgfbr1, Tgfbr2, Myc, E2f4, Smad2, Smad3, Sp1, Daxx, Rhoa
